Caption: Mechanisms for age-associated up-regulation of PGE2 production and its interruption by vitamin E in Mφ. The binding of LPS to its receptor CD14 at the Mφ surface triggers its association with transmembrane protein TLR, mainly TLR2 and TLR4. MyD88, a cytoplasmic adaptor protein, responds to CD14/TLR stimulation by recruiting IL-1R-associated kinase (IRAK). Subsequent to activation of IRAK, TNFR-associated factor 6 (TRAF6) is phosphorylated and recruited to IRAK. Several tentative upstream kinases have been suggested to relay the signal to the IκB kinase (IKK) complex, including IKKα, IKKβ, and IKKγ/NF-κB essential modulator (NEMO), downstream of TRAF6. IKK is a major kinase responsible for the phosphorylation of IκB. Phosphorylated IκB is ubiquitinated further and eventually degraded, leaving the NF-κB dimer free, and translocated to nucleus. In murine Mφ, IκB degradation is increased because of aging, which results in an increased translocation of the NF-κB dimer to the nucleus. In the nucleus, NF-κB binds to the promoter region of the COX-2 gene and initiates the transcription. The resulting mRNA of COX-2 encodes the synthesis of the COX-2 enzyme. COX-2 catalyzes metabolism of AA to PGH2, which is isomerized further to PGE2. LPS-stimulated Mφ produce more ceramide in old than in young mice. Although only a LPS-induced activation pathway is illustrated here, age-associated up-regulation in COX-2 expression and transcription process is not stimulus-specific. Ceramide up-regulates COX-2 expression through NF-κB activation. The mechanism by which ceramide activates NF-κB degradation can only be speculated (shown as dotted lines) and remains to be determined. Vitamin E inhibits COX activity but has no effect on expression levels of protein and mRNA of COX-1 or COX-2. Vitamin E modulates this post-translational regulation, probably through its inhibitory effect on production of ONOO, a molecule shown to enhance COX activity but not affect COX enzyme expression. Mφ from old mice produce more NO than those from young mice. Vitamin E reduces NO production and might also do so to superoxide production and thus, ONOO synthesis. This has been reproduced with permission from Meydani et al. [].
Paper: Age-associated changes in immune and inflammatory responses: impact of vitamin E intervention. Dayong Wu, et al. J Leukoc Biol. 2008 Oct;84(4):900-914. PMC2538592, F3
Pathway figure: Mechanisms for age-associated up-regulation of PGE2 production and its interruption by vitamin E in Mφ
